Reaction: CMP (MNXM1103302) + Lecithin (MNXM1107699) + H(+) (MNXM1) = CDPDIACYLGLYCEROL (MNXM732257) + choline (MNXM90)
Mass and charge balanced.

The same reaction in each source database:
- ModelSEED: Choline + CDPDIACYLGLYCEROL = CMP + H+ + Lecithin

Names: phosphatidylcholine synthase; 2.7.8.24-RXN.c; CDP-diacylglycerol:choline O-phosphatidyltransferase; CDP-diglyceride-choline O-phosphatidyltransferase
EC numbers: 2.7.8.24 (phosphatidylcholine synthase)
Source identifiers: ModelSEED rxn17723
MetaNetX MNXR174215
